Pathway figure: Pyruvate catabolism in S. agalactiae
Paper: Type 2 NADH Dehydrogenase Is the Only Point of Entry for Electrons into the Streptococcus agalactiae Respiratory Chain and Is a Potential Drug Target. Andrea M. Lencina, et al. mBio. 2018 Jul-Aug;9(4):e01034-18. PMC6030563, F1

Caption: Pyruvate catabolism in S. agalactiae. One molecule of glucose will produce two of pyruvate via glycolysis, with net reduction of 2 NADH molecules. Fermentation of pyruvate, will allow NADH reoxidation for its recycling and use in a new round of glycolysis. (A) In the absence of oxygen, acetyl coenzyme A (acetyl-CoA) is made from pyruvate by pyruvate formate lyase (PFL), allowing synthesis of fatty acids. The main fermentation product is lactate, but significant amounts of ethanol, acetate, acetoin, and diacetyl are also found (). Under aerobic conditions, production of acetoin, diacetyl, and acetate is prevalent over that of ethanol. (B) In the presence of oxygen without addition of external heme or quinone sources (respiration nonpermissive condition), lactate is still the main fermentation product, which leads to a significant decrease in pH. (C) Upon addition of external heme and quinone, in the presence of oxygen (respiration permissive condition), the respiratory chain (NDH-2/cyt bd) becomes functional. Metabolism is shifted toward production of acetate, acetoin, and diacetyl, reducing the amount of pyruvate available to be converted into lactate. This results in less acidification of the medium in the stationary phase. Higher growth yield is achieved as a result of enhanced ATP formation via the Pta-Ack pathway and possibly oxidative phosphorylation by the electron transport chain. Boxes indicate the main products for each condition. ACK, acetate kinase; ALS, acetolactate synthase; ALDB, 2-acetolactate decarboxylase; LDH, lactate dehydrogenase; PDH, pyruvate dehydrogenase; PTA, phosphate transacetylase; n.e., nonenzymatic reaction. (Adapted with data from references to and .)
